MNXR175403: diglyceride O-acyltransferase

Reaction: DIACYLGLYCEROL (MNXM1108365) + ACYL-COA (MNXM491059) = Triacylglycerols (MNXM722171) + CoA (MNXM727276)
Not balanced or not checked.
EC numbers: 2.3.1.20 (diacylglycerol O-acyltransferase)

The same reaction in each source database:
- ModelSEED rxn19468 (diglyceride O-acyltransferase; 1,2-diacylglycerol acyltransferase; DIACYLGLYCEROL-O-ACYLTRANSFERASE-RXN.c; acyl-CoA:1,2-diacyl-sn-glycerol O-acyltransferase; acyl-CoA:1,2-diacylglycerol O-acyltransferase; diacylglycerol O-acyltransferase; diacylglycerol acyltransferase; diglyceride acyltransferase; palmitoyl-CoA-sn-1,2-diacylglycerol acyltransferase): ACYL-COA + DIACYLGLYCEROL = CoA + Triacylglycerols
- ModelSEED rxn19469 (diglyceride O-acyltransferase; 1,2-diacylglycerol acyltransferase; DIACYLGLYCEROL-O-ACYLTRANSFERASE-RXN.r; acyl-CoA:1,2-diacyl-sn-glycerol O-acyltransferase; acyl-CoA:1,2-diacylglycerol O-acyltransferase; diacylglycerol O-acyltransferase; diacylglycerol acyltransferase; diglyceride acyltransferase; palmitoyl-CoA-sn-1,2-diacylglycerol acyltransferase): ACYL-COA + DIACYLGLYCEROL = CoA + Triacylglycerols
